A biotransformation pathway from the EAWAG-BBD package
1,1,1-Trichloro-2,2-bis-(4`-chlorophenyl)ethane (DDT), the first chlorinated organic insecticide, is a widely distributed and persistent xenobiotic contaminant in the environment. DDT is not metabolized very rapidly by animals; instead, it is deposited and stored in the fatty tissues. The biological half-life of DDT is about eight years; that is, it takes about eight years for an animal to metabolize half of the amount it assimilates. If ingestion continues at a steady rate, DDT builds up within the animal over time. Despite being banned in the United States, DDT continues to be widely used in many developing nations.This page shows only its anaerobic pathway. The aerobic degradation of DDT is documented elsewhere in the EAWAG-BBD. The steps labeled A, D, E and F are mutiple steps whose intermediates are not identified yet. Step E and its successor steps degrade DDM aerobically. The steps labeled B and C may be non-enzymatic reactions (Wedemeyer G Applied Microbiology (1967) 15: 569-574; Matsumura F and Benezet H (1978) Microbial Degradation of Insecticides in Pesticide Microbiology (Ttill IR and Wright SRL) New York: Academic Press P640).

Pathway: 1,1,1-Trichloro-2,2-bis-(4`-chlorophenyl)ethane (DDT) (anaerobic) (enviPath, EAWAG-BBD).